Characterised fungal biosynthetic genes: elsinochromes (FunBGCs)

Organism: Elsinoe fawcettii

Genes, in cluster order
- EfHP2 (ABZ82010.1; 385 aa, +): hypothetical protein EfHP2

References: PMID 18957608